A drug group

Class
* Antibacterial
* DG01710  beta-Lactam antibiotic
* DG01714  Cephalosporin skeleton group
* DG01488  Cephem
* DG01776  Third-generation cephalosporin

This drug group is Cefcapene.
KEGG drug group DG00585

Members
* D07638  Cefcapene (INN)
* D01680  Cefcapene pivoxil hydrochloride hydrate (JP19)  <JP>

Comment
* ATC code: J01DD17
